A human disease entry

Genes
* (SCN1) ELANE (elastase, neutrophil expressed)
* (SCN2/NI-CINA) GFI1 (growth factor independent 1 transcriptional repressor)
* (SCN3) HAX1 (HCLS1 associated protein X-1)
* (SCN4) G6PC3 (glucose-6-phosphatase catalytic subunit 3)
* (SCN5) VPS45 (vacuolar protein sorting 45 homolog)
* (SCN6) JAGN1 (jagunal vesicle mediated transporter 1)
* (SCN7) CSF3R (colony stimulating factor 3 receptor)
* (SCN8) SRP54 (signal recognition particle 54)
* (SCN9) CLPB (ClpB family mitochondrial disaggregase)
* (SCN10) SRP68 (signal recognition particle 68)
* (SCN11) SEC61A1 (SEC61 translocon subunit alpha 1)
* (SCN12) COPZ1 (coat protein complex I subunit zeta 1)
* (SCNX) WAS (WASP actin nucleation promoting factor)
* (CyN) ELANE (elastase, neutrophil expressed)

Pathways
* Neutrophil extracellular trap formation (hsa04613)
* Chemokine signaling pathway (hsa04062)
* JAK-STAT signaling pathway (hsa04630)

Networks
* JAK-STAT signaling (nt06518)
* Lysosome biogenesis (nt06550)

Drugs
* Filgrastim
* Pegfilgrastim
* Efbemalenograstim alfa

The disease described above: Neutropenic disorders
KEGG disease H00100
Category: Primary immunodeficiency

Neutropenias represents a series of potentially life-threatening disorders characterised by a reduction in circulating neutrophils. Since neutrophils play a major role in host defense against bacteria, neutropenia patients suffer from frequent episodes of opportunistic bacterial infections. Severe congenital neutropenia (SCN) is a rare neutropenia with a bone marrow maturation arrest of granulocytic differentiation. Kostmann syndrome is an autosomal recessive SCN. The characteristic maturation arrest and the lack of mature neutrophils in peripheral blood of patients with Kostmann syndrome can be explained by the deletion of an anti-apoptotic factor (HAX-1) in myeloid cells of these patients. Heterozygous mutations in the protooncogene growth factor-independent 1 (GFI1) gene are also associated with SCN. In patients with autosomal dominant cyclic neutropenia (CyN), a condition with oscillating neutrophil counts but less severe clinical symptoms, heterozygous mutations in ELA-2/ELANE were discovered. Patients with X-linked severe congenital neutropenia (SCN) have been reported with activating mutations in Wiskott-Aldrich syndrome protein (WASp) leading to a constitutively-active form of the protein, and unregulated actin polymerization.

Subgroups
* Severe congenital neutropenia (SCN)
* Nonimmune chronic idiopathic neutropenia of adults (NI-CINA)
* Cyclic neutropenia (CyN)

Classification
* Human diseases in ICD-11 classification > 04 Diseases of the immune system > Immune system disorders involving white cell lineages > 4B00  Disorders of neutrophil number
* Pathway-based classification of diseases > Signal transduction > nt06518  JAK-STAT signaling
* Pathway-based classification of diseases > Cellular processes > nt06550  Lysosome biogenesis

Cross-references
* ICD-11: 4B00.0
* MeSH: D009503 C536227
* OMIM: 202700 613107 607847 610738 612541 615285 616022 617014 618752 619813 620534 620674 621439 300299 162800

References
* Kumar A et al. Current perspectives on primary immunodeficiency diseases. Clin Dev Immunol 13:223-59 (2006) PMID:17162365 [SCN1, SCN2, SCNX]
* Morra M et al. Genetic diagnosis of primary immune deficiencies. Immunol Allergy Clin North Am 28:387-412, x (2008) PMID:18424339 [SCN1, SCN2, SCN3, SCN7]
* Rezaei N et al. Neutropenia and primary immunodeficiency diseases. Int Rev Immunol 28:335-66 (2009) PMID:19811314 [SCN1, SCN2, SCN3, SCN4, SCN7]
* Boztug K et al. A syndrome with congenital neutropenia and mutations in G6PC3. N Engl J Med 360:32-43 (2009) PMID:19118303 [SCN4]
* Vilboux T et al. A congenital neutrophil defect syndrome associated with mutations in VPS45. N Engl J Med 369:54-65 (2013) PMID:23738510 [SCN5]
* Boztug K et al. JAGN1 deficiency causes aberrant myeloid cell homeostasis and congenital neutropenia. Nat Genet 46:1021-7 (2014) PMID:25129144 [SCN6]
* Triot A et al. Inherited biallelic CSF3R mutations in severe congenital neutropenia. Blood 123:3811-7 (2014) PMID:24753537 [SCN7]
* Carapito R et al. Mutations in signal recognition particle SRP54 cause syndromic neutropenia with Shwachman-Diamond-like features. J Clin Invest 127:4090-4103 (2017) PMID:28972538 [SCN8]
* Warren JT et al. Heterozygous variants of CLPB are a cause of severe congenital neutropenia. Blood 139:779-791 (2022) PMID:34115842 [SCN9]
* Schmaltz-Panneau B et al. Identification of biallelic germline variants of SRP68 in a sporadic case with severe congenital neutropenia. Haematologica 106:1216-1219 (2021) PMID:32273475 [SCN10]
* Van Nieuwenhove E et al. Defective Sec61alpha1 underlies a novel cause of autosomal dominant severe congenital neutropenia. J Allergy Clin Immunol 146:1180-1193 (2020) PMID:32325141 [SCN11]
* Borbaran Bravo N et al. A new severe congenital neutropenia syndrome associated with autosomal recessive COPZ1 mutations. Blood 145:2317-2335 (2025) PMID:39642330 [SCN12]
* Benson KF et al. Mutations associated with neutropenia in dogs and humans disrupt intracellular transport of neutrophil elastase. Nat Genet 35:90-6 (2003) PMID:12897784 [CyN]
